# hypothetical protein (PA2043)

Organism: Pseudomonas aeruginosa PAO1
Location: Cytoplasmic
General function: pseudouridine synthesis, RNA modification
Specific function: RNA binding, pseudouridine synthase activity